Saccharomyces cerevisiae S288C: enzymatic reactions outside pathways, EC 1.1

Source: YeastPathways

Reactions:
- 3-chloro-1-phenyl-1-propanone + NADPH + H+ => (S)-3-chloro-1-phenyl-1-propanol + NADP+ (EC 1.1.1; RXN-14687)
   enzyme: 3-chloro-1-phenyl-1-propanone reductase, encoded by GRE2 (YOL151W); evidence: experimental, PMID 20111861
- 2,5-hexanedione + 2 NADPH + 2 H+ => (2S,5S)-hexanediol + 2 NADP+ (EC 1.1.1.283; RXN-14686)
   enzyme: 2,5-hexadione reductase, encoded by GRE2 (YOL151W); Km 2,5-hexanedione 4330 µM, (2S,5S)-hexanediol 10480 µM; kcat 2,5-hexanedione 9.13 /s, (2S,5S)-hexanediol 8.4 /s; evidence: experimental, PMID 20237665
- 2,5-diamino-6-(5-phospho-D-ribosylamino)pyrimidin-4(3H)-one + NADPH + H+ => 2,5-diamino-6-(5-phospho-D-ribitylamino)pyrimidin-4(3H)-one + NADP+ (EC 1.1.1.302; RXN-14171)
   enzyme: 2,5-diamino-6-(ribosylamino)-4(3H)-pyrimidinone 5'-phosphate reductase, encoded by RIB7 (YBR153W)
- a 3-oxosteroid + NADPH + H+ => a 3β-hydroxysteroid + NADP+ (EC 1.1.1.270; RXN-13686)
   enzyme: 3-keto-steroid reductase, encoded by ERG27 (YLR100W)
- 3-oxo-cerotoyl-CoA + NADPH + H+ => (3R)-3-hydroxy-cerotoyl-CoA + NADP+ (EC 1.1.1.330; RXN-13301)
   enzyme: 3-oxo-cerotoyl-CoA reductase, encoded by IFA38 (YBR159W); evidence: experimental, PMID 11792704, 12087109, 17719544
- 3-oxo-lignoceroyl-CoA + NADPH + H+ => (3R)-3-hydroxy-lignoceroyl-CoA + NADP+ (EC 1.1.1.330; RXN-13300)
   enzyme: 3-oxo-lignoceroyl-CoA reductase, encoded by IFA38 (YBR159W); evidence: experimental, PMID 11792704, 12087109, 17719544
- 3-oxo-behenoyl-CoA + NADPH + H+ => (3R)-3-hydroxy-behenoyl-CoA + NADP+ (EC 1.1.1.330; RXN-13299)
   enzyme: 3-oxo-behenoyl-CoA reductase, encoded by IFA38 (YBR159W); evidence: experimental, PMID 11792704, 12087109, 17719544
- 3-oxoicosanoyl-CoA + NADPH + H+ => (3R)-3-hydroxy-arachidoyl-CoA + NADP+ (EC 1.1.1.330; RXN-13298)
   enzyme: 3-oxo-arachidoyl-CoA reductase, encoded by IFA38 (YBR159W); evidence: experimental, PMID 11792704, 12087109, 17719544
- 3-dehydrosphinganine + NADPH + H+ => L-threo-sphinganine + NADP+ (EC 1.1.1.102; RXN-12645)
   enzyme: 3-dehydrosphinganine reductase, encoded by TSC10 (YBR265W)
- 3-dehydroicosasphinganine + NADPH + H+ => sphinganine (C20) + NADP+ (EC 1.1.1.102; RXN-12642)
   enzyme: 3-dehydrosphinganine reductase, encoded by TSC10 (YBR265W)
- galactitol + NADP+ <=> D-galactopyranose + NADPH + H+ (EC 1.1.1.21; RXN-12078)
   enzyme: D-galactose reductase, encoded by GRE3 (YHR104W)
- avenastenone + NADPH + H+ => avenasterol + NADP+ (EC 1.1.1.270; RXN-11939)
   enzyme: 3-keto-steroid reductase, encoded by ERG27 (YLR100W)
- cycloeucalenone + NADPH + H+ => cycloeucalenol + NADP+ (EC 1.1.1.270; RXN-11929)
   enzyme: 3-keto-steroid reductase, encoded by ERG27 (YLR100W)
- L-glyceraldehyde + NADPH + H+ => glycerol + NADP+ (EC 1.1.1.372; RXN-11382)
   enzyme: L glyceraldehyde reductase, encoded by YPR1 (YDR368W)
- (S)-lactate + 2 oxidized c-type cytochrome => pyruvate + 2 reduced c-type cytochrome + 2 H+ (EC 1.1.2.3; L-LACTATE-DEHYDROGENASE-CYTOCHROME-RXN)
   enzyme: L-lactate dehydrogenase, encoded by CYB2 (YML054C); inhibited by keto-phenylpyruvate (allosteric), oxalate (allosteric), oxygen (allosteric), (S)-malate (allosteric), D-glycerate (allosteric); Km (S)-lactate 1600 µM; evidence: experimental, PMID 4593578
- diacetyl + NADH + H+ => (R)-acetoin + NAD+ (EC 1.1.1.303; RXN-11036)
   enzyme: [(R)-acetoin forming]-diacetyl reductase, encoded by BDH1 (YAL060W); evidence: experimental, PMID 2222122, 10938079
- (R,S)-2,3-butanediol + NAD+ <=> (S)-acetoin + NADH + H+ (EC 1.1.1; RXN-11034)
   enzyme: (R,S)-2,3-butanediol dehydrogenase, encoded by BDH1 (YAL060W); Km (S)-acetoin 4500 µM, (R,S)-2,3-butanediol 65000 µM; evidence: experimental, PMID 10938079
- (R)-lactate + 2 oxidized c-type cytochrome => pyruvate + 2 reduced c-type cytochrome + 2 H+ (EC 1.1.2.4; D-LACTATE-DEHYDROGENASE-CYTOCHROME-RXN)
   enzyme: D-lactate dehydrogenase (cytochrome), encoded by DLD3 (YEL071W)
   enzyme: D-lactate ferricytochrome c oxidoreductase, encoded by DLD1 (YDL174C)
- NADP+ + pyridoxine <=> H+ + NADPH + pyridoxal (EC 1.1.1.65; PYRIDOXINE-4-DEHYDROGENASE-RXN)
   enzyme: pyridoxine 4-dehydrogenase/pyridoxal reductase, encoded by YPR127W; evidence: experimental, PMID 3076441
- a 2,3,4-saturated (3R)-3-hydroxyacyl-CoA + NAD+ => a 2,3,4-saturated 3-oxoacyl-CoA + NADH + H+ (EC 1.1.1; RXN66-485)
   enzyme: 3-hydroxyacyl-CoA dehydrogenase, encoded by FOX2 (YKR009C); evidence: experimental, PMID 1551874, 10497229, 16574148
- H+ + formaldehyde + NADH => methanol + NAD+ (EC 1.1.1.244; METHANOL-DEHYDROGENASE-RXN)
   enzyme: formaldehyde reductase, encoded by YLL056C; activated by Ni2+; inhibited by Cu2+, Fe3+, Ca2+, Zn2+; Km formaldehyde 37650 µM; kcat formaldehyde 1.2805 /s; evidence: experimental, PMID 28265724. Note: With formaldehyde as substrate, Cu2+ strongly inhibited, Zn2+, Ca2+ and Fe3+ also inhibited. Mg2+ and Mn2+ inhibited less than 10%, whereas Ni2+ activated [PMID 28265724].
- NAD+ + D-mannitol <=> keto-D-fructose + NADH + H+ (EC 1.1.1.67; MANNITOL-2-DEHYDROGENASE-RXN)
   enzyme: mannitol 2-dehydrogenase, encoded by DSF1 (YEL070W), YNR073C
- zymostenol + NADP+ <=> H+ + 5α-cholesta-8-en-3-one + NADPH (EC 1.1.1.270; RXN66-24)
   enzyme: 3-keto-steroid reductase, encoded by ERG27 (YLR100W)
- 4α-methyl-cholesta-8-enol + NADP+ <=> 4α-methyl-5α-cholesta-8-en-3-one + NADPH + H+ (EC 1.1.1.270; RXN66-19)
   enzyme: 3-keto-steroid reductase, encoded by ERG27 (YLR100W)
- 4α-carboxy-4β-methyl-5α-cholesta-8-en-3β-ol + NAD(P)+ <=> 4α-methyl-5α-cholesta-8-en-3-one + NAD(P)H + CO2 (EC 1.1.1.170; RXN66-18)
   enzyme: sterol-4-alpha-carboxylate 3-dehydrogenase (decarboxylating), encoded by ERG26 (YGL001C)
- NAD+ + L-iditol <=> keto-L-sorbose + NADH + H+ (EC 1.1.1.14; L-IDITOL-2-DEHYDROGENASE-RXN)
   enzyme: sorbitol dehydrogenase, encoded by SOR1 (YJR159W)
   enzyme: Unknown, encoded by SOR2 (YDL246C)
- 1-(long-chain acyl)-sn-glycerol 3-phosphate + NADP+ <=> a 1-long-chain acyl-glycerone 3-phosphate + NADPH + H+ (EC 1.1.1.101; RXN3O-1070)
   enzyme: acylglycerone-phosphate reductase, encoded by AYR1 (YIL124W)
- glyoxylate + NADPH + H+ => glycolate + NADP+ (EC 1.1.1.79; GLYOXYLATE-REDUCTASE-NADP+-RXN)
   enzyme: glyoxylate reductase, encoded by YPL113C
- glycolate + NAD+ <=> H+ + NADH + glyoxylate (EC 1.1.1.26; GLYCOLATE-REDUCTASE-RXN)
   enzyme: glyoxylate reductase, encoded by GOR1 (YNL274C); evidence: experimental, PMID 17173333
- ethylene glycol + NAD+ <=> glycolaldehyde + NADH + H+ (EC 1.1.1.77; GLYCOLALDREDUCT-RXN)
   enzyme: glycolaldehyde reductase, encoded by YLL056C; inhibited by Ca2+, Ni2+, Cu2+, Mn2+, Zn2+; Km glycolaldehyde 88320 µM; kcat glycolaldehyde 18.6588 /s; evidence: experimental, PMID 28265724. Note: With glycolaldehyde as substrate, Cu2+ strongly inhibited and inhibition was also seen with Ni2+ and Zn2+. Slight inhibition was seen with Mn2+ and Ca2+. Less than 10% inhibition was seen with Mg2+ and Fe3+. There was no major effect of glycerol, β-mercaptoethanol, EDTA or dithiothreitol on this reaction [PMID 28265724].
- glycerol + NADP+ <=> D-glyceraldehyde + NADPH + H+ (EC 1.1.1.372, 1.1.1.72; GLYCEROL-DEHYDROGENASE-NADP+-RXN)
   enzyme: D glyceraldehyde reductase, encoded by YPR1 (YDR368W)
- 4-nitrobenzaldehyde + NADPH + H+ => 4-nitrobenzyl alcohol + NADP+ (EC 1.1.1.91; RXN0-5141)
   enzyme: 4-nitrobenzaldehyde reductase, encoded by YDL124W
- NADP+ + glycerol => H+ + dihydroxyacetone + NADPH (EC 1.1.1.156; GLYCEROL-2-DEHYDROGENASE-NADP+-RXN)
   enzyme: glycerol 2-dehydrogenase, encoded by GCY1 (YOR120W)
- glycerone phosphate + NAD(P)H + H+ => sn-glycerol 3-phosphate + NAD(P)+ (EC 1.1.1.94; GLYC3PDEHYDROGBIOSYN-RXN)
   enzyme: glycerol-3-phosphate dehydrogenase, encoded by GUT2 (YIL155C)
- sn-glycerol 3-phosphate + ubiquinone-8 => ubiquinol-8 + glycerone phosphate (EC 1.1.5.3; GLYC3PDEHYDROG-RXN)
   enzyme: glycerol-3-phosphate dehydrogenase, encoded by GUT2 (YIL155C)
- H+ + methylglyoxal + NADPH => acetol + NADP+ (EC 1.1.1.21; RXN0-4281)
   enzyme: methylglyoxal reductase, encoded by ARA1 (YBR149W); Km NADPH 14 µM, methylglyoxal 14300 µM; kcat NADPH 3.7 /s, methylglyoxal 4.4 /s; evidence: experimental, PMID 17030441
- a uridine in tRNA + NADPH + H+ => a 5,6-dihydrouridine in tRNA + NADP+ (EC 1.1.1; RXN0-1281)
   enzyme: tRNA dihydrouridine synthase, encoded by DUS1 (YML080W), DUS4 (YLR405W), DUS3 (YLR401C)
- 3-chlorobenzyl alcohol + NAD+ <=> H+ + 3-chlorobenzaldehyde + NADH (EC 1.1.1.90; RXN-9909)
   enzyme: aryl-alcohol dehydrogenase, encoded by AAD10 (YJR155W), AAD15 (YOL165C), AAD14 (YNL331C), AAD3 (YCR107W), AAD4 (YDL243C)
- L-arabinitol + NADP+ <=> L-arabinose + NADPH + H+ (EC 1.1.1.21; RXN-8772)
   enzyme: L-arabinose reductase, encoded by YPR1 (YDR368W), GRE3 (YHR104W)
- 4-methylbenzyl alcohol + NAD+ <=> H+ + 4-methylbenzaldehyde + NADH (EC 1.1.1.90; RXN-8581)
   enzyme: aryl-alcohol dehydrogenase, encoded by AAD10 (YJR155W), AAD15 (YOL165C), AAD14 (YNL331C), AAD3 (YCR107W), AAD4 (YDL243C)
- 3-methylbenzyl alcohol + NAD+ <=> H+ + 3-methylbenzaldehyde + NADH (EC 1.1.1.90; RXN-8580)
   enzyme: aryl-alcohol dehydrogenase, encoded by AAD10 (YJR155W), AAD15 (YOL165C), AAD14 (YNL331C), AAD3 (YCR107W), AAD4 (YDL243C)
- D-arabinofuranose + NAD+ => H+ + NADH + D-arabinono-1,4-lactone (EC 1.1.1.116; D-ARABINOSE-1-DEHYDROGENASE-RXN)
   enzyme: D-arabinose dehydrogenase, encoded by ARA2 (YMR041C); Km NAD+ 4100 µM, D-arabinofuranose 780 µM; evidence: experimental, PMID 17097644
- 3-methylthiopropanal + NADH + H+ => methionol + NAD+ (EC 1.1.1.1; RXN-7706)
   enzyme: alcohol dehydrogenase IV, encoded by ADH4 (YGL256W)
   enzyme: methionol:NAD oxidoreductase, encoded by ADH5 (YBR145W); evidence: experimental, PMID 12499363
   enzyme: methionol dehydrogenase, encoded by ADH3 (YMR083W), ADH2 (YMR303C); evidence: experimental, PMID 12499363
   enzyme: methionol reductase, encoded by ADH1 (YOL086C); evidence: experimental, PMID 12499363
   enzyme: methionol:NAD+ oxidoreductase, encoded by SFA1 (YDL168W); evidence: experimental, PMID 12499363. Note: Dickinson et al have shown that any one of the ethanol dehydrogenases (Adh1, Adh2, Adh3, Adh4, Adh5), as well as the formaldehyde dehydrogenase Sfa1, can catalyze the final step of amino acid catabolism (conversion of an aldehyde to a long chain or complex alcohol) in the yeast Saccharomyces cerevisiae [PMID 12499363].
- 2-phenylethanol + NAD+ <=> H+ + phenylacetaldehyde + NADH (EC 1.1.1.1; RXN-7700)
   enzyme: 2-phenylethanol dehydrogenase, encoded by ADH5 (YBR145W); evidence: experimental, PMID 12499363. Note: Dickinson et al have shown that any one of the ethanol dehydrogenases (Adh1, Adh2, Adh3, Adh4, Adh5), as well as the formaldehyde dehydrogenase Sfa1, can catalyze the final step of amino acid catabolism (conversion of an aldehyde to a long chain or complex alcohol) in the yeast Saccharomyces cerevisiae [PMID 12499363].
   enzyme: 2-phenylethanol dehydrogenase, encoded by ADH4 (YGL256W), ADH3 (YMR083W), ADH1 (YOL086C); evidence: experimental, PMID 12499363
   enzyme: 2-phenylethanol oxidoreductase, encoded by ADH2 (YMR303C); evidence: experimental, PMID 12499363
   enzyme: 2-phenylethanol:NAD+ oxidoreductase, encoded by SFA1 (YDL168W); evidence: experimental, PMID 12499363. Note: Dickinson et al have shown that any one of the ethanol dehydrogenases (Adh1, Adh2, Adh3, Adh4, Adh5), as well as the formaldehyde dehydrogenase Sfa1, can catalyze the final step of amino acid catabolism (conversion of an aldehyde to a long chain or complex alcohol) in the yeast Saccharomyces cerevisiae [PMID 12499363].
- a very-long-chain (3R)-3-hydroxyacyl-CoA + NADP+ <=> a very-long-chain 3-oxoacyl-CoA + NADPH + H+ (EC 1.1.1.330; RXN-7698)
   enzyme: very-long-chain 3-oxoacyl-CoA reductase, encoded by IFA38 (YBR159W); evidence: experimental, PMID 11792704, 12087109, 17719544
- H+ + 2-methylbutanal + NADH => 2-methylbutanol + NAD+ (EC 1.1.1.1; RXN-7694)
   enzyme: 2-methylbutanol dehydrogenase, encoded by ADH5 (YBR145W); evidence: experimental, PMID 12499363. Note: Dickinson et al have shown that any one of the ethanol dehydrogenases (Adh1, Adh2, Adh3, Adh4, Adh5), as well as the formaldehyde dehydrogenase Sfa1, can catalyze the final step of amino acid catabolism (conversion of an aldehyde to a long chain or complex alcohol) in the yeast Saccharomyces cerevisiae [PMID 12499363].
   enzyme: 2-methylbutanol dehydrogenase, encoded by ADH4 (YGL256W), ADH3 (YMR083W), ADH2 (YMR303C), ADH1 (YOL086C); evidence: experimental, PMID 12499363
   enzyme: 2-methylbutanal reductasae, encoded by YPR1 (YDR368W)
   enzyme: 2-methylbutanol:NAD+ oxidoreductase, encoded by SFA1 (YDL168W); evidence: experimental, PMID 12499363. Note: Dickinson et al have shown that any one of the ethanol dehydrogenases (Adh1, Adh2, Adh3, Adh4, Adh5), as well as the formaldehyde dehydrogenase Sfa1, can catalyze the final step of amino acid catabolism (conversion of an aldehyde to a long chain or complex alcohol) in the yeast Saccharomyces cerevisiae [PMID 12499363].
- 3-methylbutanol + NAD+ <=> H+ + 3-methylbutanal + NADH (EC 1.1.1.1; RXN-7693)
   enzyme: 3-methylbutanol dehydrogenase, encoded by ADH5 (YBR145W); evidence: experimental, PMID 12499363. Note: Dickinson et al have shown that any one of the ethanol dehydrogenases (Adh1, Adh2, Adh3, Adh4, Adh5), as well as the formaldehyde dehydrogenase Sfa1, can catalyze the final step of amino acid catabolism (conversion of an aldehyde to a long chain or complex alcohol) in the yeast Saccharomyces cerevisiae [PMID 12499363].
   enzyme: 3-methylbutanol dehydrogenase, encoded by ADH4 (YGL256W), ADH2 (YMR303C), ADH1 (YOL086C); evidence: experimental, PMID 12499363
   enzyme: 3-methlbutanol dehydrogenase, encoded by ADH3 (YMR083W); evidence: experimental, PMID 12499363
   enzyme: 3-methylbutanol:NAD+ oxidoreductase, encoded by SFA1 (YDL168W); evidence: experimental, PMID 12499363. Note: Dickinson et al have shown that any one of the ethanol dehydrogenases (Adh1, Adh2, Adh3, Adh4, Adh5), as well as the formaldehyde dehydrogenase Sfa1, can catalyze the final step of amino acid catabolism (conversion of an aldehyde to a long chain or complex alcohol) in the yeast Saccharomyces cerevisiae [PMID 12499363].
- isobutanol + NAD+ <=> H+ + isobutanal + NADH (EC 1.1.1.1; RXN-7657)
   enzyme: isobutanol dehydrogenase, encoded by ADH5 (YBR145W); evidence: experimental, PMID 12499363. Note: Dickinson et al have shown that any one of the ethanol dehydrogenases (Adh1, Adh2, Adh3, Adh4, Adh5), as well as the formaldehyde dehydrogenase Sfa1, can catalyze the final step of amino acid catabolism (conversion of an aldehyde to a long chain or complex alcohol) in the yeast Saccharomyces cerevisiae [PMID 12499363].
   enzyme: isobutanol dehydrogenase, encoded by ADH4 (YGL256W), ADH3 (YMR083W), ADH2 (YMR303C); evidence: experimental, PMID 12499363
   enzyme: isobutanol dehydrogenase, encoded by ADH1 (YOL086C); evidence: experimental, PMID 179534
   enzyme: isobutanol:NAD+ oxidoreductase, encoded by SFA1 (YDL168W); evidence: experimental, PMID 12499363. Note: Dickinson et al have shown that any one of the ethanol dehydrogenases (Adh1, Adh2, Adh3, Adh4, Adh5), as well as the formaldehyde dehydrogenase Sfa1, can catalyze the final step of amino acid catabolism (conversion of an aldehyde to a long chain or complex alcohol) in the yeast Saccharomyces cerevisiae [PMID 12499363].
- D-sorbitol + NAD+ => keto-D-fructose + NADH + H+ (EC 1.1.1.14; RXN-7644)
   enzyme: Unknown, encoded by SOR2 (YDL246C)
   enzyme: sorbitol dehydrogenase, encoded by SOR1 (YJR159W)
- a secondary alcohol + NADP+ <=> a ketone + NADPH + H+ (EC 1.1.1.184; CARBONYL-REDUCTASE-NADPH-RXN)
   enzyme: carbonyl reductase (NADPH-dependent), encoded by ARI1 (YGL157W), YGL039W, YDR541C
- 3-hydroxybenzyl alcohol + NAD+ <=> 3-hydroxybenzaldehyde + NADH + H+ (EC 1.1.1.90; BENZYL-ALCOHOL-DEHYDROGENASE-RXN)
   enzyme: aryl-alcohol dehydrogenase, encoded by AAD3 (YCR107W), AAD15 (YOL165C), AAD14 (YNL331C), AAD10 (YJR155W), AAD4 (YDL243C)
- 4-isopropylbenzyl alcohol + NAD+ <=> p-cumic aldehyde + NADH + H+ (EC 1.1.1; RXN-662)
   enzyme: aryl-alcohol dehydrogenase, encoded by AAD3 (YCR107W), AAD15 (YOL165C), AAD14 (YNL331C), AAD10 (YJR155W), AAD4 (YDL243C)
- benzyl alcohol + NAD+ <=> benzaldehyde + NADH + H+ (EC 1.1.1.90; BENZYL-ALC-DEHYDROGENASE-RXN)
   enzyme: aryl-alcohol dehydrogenase, encoded by AAD3 (YCR107W), AAD15 (YOL165C), AAD14 (YNL331C), AAD10 (YJR155W), AAD4 (YDL243C)
- an aromatic primary alcohol + NAD+ => an aromatic aldehyde + NADH + H+ (EC 1.1.1.90; ARYL-ALCOHOL-DEHYDROGENASE-RXN)
   enzyme: aryl-alcohol dehydrogenase, encoded by AAD3 (YCR107W), AAD15 (YOL165C), AAD14 (YNL331C), AAD10 (YJR155W), AAD4 (YDL243C)
- an alcohol + NADP+ <=> an aldehyde + NADPH + H+ (EC 1.1.1.2; ALCOHOL-DEHYDROGENASE-NADPORNOP+-RXN)
   enzyme: NADPH-dependent alcohol dehydrogenase, encoded by ADH6 (YMR318C)
- 1-palmitoylglycerone 3-phosphate + NADPH + H+ => 1-palmitoyl-sn-glycerol 3-phosphate + NADP+ (EC 1.1.1.101; ACYLGLYCERONE-PHOSPHATE-REDUCTASE-RXN)
   enzyme: 1-acyl dihydroxyacetone phosphate reductase, encoded by AYR1 (YIL124W)
- 2,3-pentane-dione + NADPH + H+ => 3-hydroxypentan-2-one + NADP+ (EC 1.1.1; RXN-22702)
   enzyme: 2,3-pentaqne-dione reductase, encoded by ARA1 (YBR149W); Km 2,3-pentane-dione 4200 µM, NADPH 14 µM; kcat 2,3-pentane-dione 5.9 /s, NADPH 3.7 /s; evidence: experimental, PMID 17030441
- diacetyl + NADPH + H+ => acetoin + NADP+ (EC 1.1.1; ACETOINDEHYDROG-A-RXN)
   enzyme: diacetyl reductase, encoded by ARA1 (YBR149W); Km diacetyl 7700 µM, NADPH 14 µM; kcat diacetyl 6.9 /s, NADPH 3.7 /s; evidence: experimental, PMID 17030441
- a 3-dehydrosphinganine + NADPH + H+ => a sphinganine + NADP+ (EC 1.1.1.102; RXN-20505)
   enzyme: 3-dehydrosphinganine reductase, encoded by TSC10 (YBR265W)
- lathosterone + NADPH + H+ => lathosterol + NADP+ (EC 1.1.1.270; RXN-20442)
   enzyme: 3-keto-steroid reductase, encoded by ERG27 (YLR100W)
- 31-norcycloartanone + NADPH + H+ => 31-norcycloartanol + NADP+ (EC 1.1.1.270; RXN-20435)
   enzyme: 3-keto-steroid reductase, encoded by ERG27 (YLR100W)
- methylglyoxal + NADPH + H+ => (S)-lactaldehyde + NADP+ (EC 1.1.1.283; 1.1.1.283-RXN)
   enzyme: methylglyoxal reductase, encoded by GRE3 (YHR104W)
   enzyme: NADPH-dependent methylglyoxal reductase, encoded by GRE2 (YOL151W); Km NADPH 0.2 µM, methylglyoxal 5880 µM; evidence: experimental, PMID 3896793
- a ubiquinone + sn-glycerol 3-phosphate [in] => a ubiquinol + glycerone phosphate [in] (EC 1.1.5.3; RXN0-5260)
   enzyme: glycerol-3-phosphate dehydrogenase, encoded by GUT2 (YIL155C)
- 4α-methyl-5α-cholest-7-en-3-one + NADPH + H+ => 4α-methyl-5α-cholest-7-en-3β-ol + NADP+ (EC 1.1.1.270; 1.1.1.270-RXN)
   enzyme: 3-keto-steroid reductase, encoded by ERG27 (YLR100W)
- ubiquinone-6 + sn-glycerol 3-phosphate [in] => ubiquinol-6 + glycerone phosphate [in] (EC 1.1.5.3; RXN0-5258-Yeast)
   enzyme: glycerol-3-phosphate dehydrogenase, encoded by GUT2 (YIL155C)
- 3-methylbutanal + NAD(P)H + H+ => 3-methylbutanol + NAD(P)+ (EC 1.1.1.265; 1.1.1.265-RXN)
   enzyme: 3-methylbutanal reductase, encoded by GRE2 (YOL151W); evidence: experimental, PMID 16999827
- histidinol + 2 NAD+ + H2O => L-histidine + 2 NADH + 3 H+ (EC 1.1.1.23; RXN-8001)
   enzyme: trifunctional histidinol dehydrogenase/phosphoribosyl-AMP cyclohydrolase/phosphoribosyl-ATP diphosphatase, encoded by HIS4 (YCL030C)
- (R)-2-hydroxyglutarate + pyruvate <=> 2-oxoglutarate + (R)-lactate (EC 1.1.99.40; RXN-18432)
   enzyme: (R)-2-hydroxyglutarate—pyruvate transhydrogenase, encoded by DLD3 (YEL071W), DLD2 (YDL178W)
- S-nitrosoglutathione + NADH + H+ => S-(hydroxysulfenamide)glutathione + NAD+ (EC 1.1.1.284; RXN-17884)
   enzyme: S-nitrosoglutathione dehydrogenase, encoded by SFA1 (YDL168W); evidence: experimental, PMID 11260719
- a 1-alkyl-glycerone 3-phosphate + NADPH + H+ => a 1-alkyl-sn-glycerol 3-phosphate + NADP+ (EC 1.1.1.101; RXN-17728)
   enzyme: acylglycerone-phosphate reductase, encoded by AYR1 (YIL124W)
- 3-(hydroxymethyl)-5-methylphenol + NAD+ <=> 3-hydroxy-5-methylbenzaldehyde + H+ + NADH (EC 1.1.1.90; RXN-16954)
   enzyme: putative aryl-alcohol dehydrogenase, encoded by AAD15 (YOL165C), AAD14 (YNL331C), AAD10 (YJR155W), AAD4 (YDL243C), AAD3 (YCR107W)
- 5-(hydroxymethyl)-2-methylphenol + NAD+ <=> 3-hydroxy-4-methylbenzaldehyde + H+ + NADH (EC 1.1.1.90; RXN-16953)
   enzyme: putative aryl-alcohol dehydrogenase, encoded by AAD15 (YOL165C), AAD14 (YNL331C), AAD10 (YJR155W), AAD4 (YDL243C), AAD3 (YCR107W)
- 1-oleoyl-2-lyso-glycerone phosphate + NADPH + H+ => 1-oleoyl-sn-glycerol 3-phosphate + NADP+ (EC 1.1.1.101; RXN-15046)
   enzyme: 1-acyl dihydroxyacetone phosphate reductase, encoded by AYR1 (YIL124W); evidence: experimental, PMID 10617610
- (3R)-hydroxy-5-trans-dodecenoyl-CoA + NAD+ => (5E)-3-oxo-dodec-5-enoyl-CoA + NADH + H+ (EC 1.1.1; RXN-14802)
   enzyme: 3-hydroxyacyl-CoA dehydrogenase, encoded by FOX2 (YKR009C); evidence: experimental, PMID 1551874, 10497229, 16574148
- (3R)-hydroxy- 5-cis, 7-trans-tetradecadienoyl-CoA + NAD+ => 5-cis, 7-trans-3-oxo-tetradecadienoyl-CoA + NADH + H+ (EC 1.1.1; RXN-14798)
   enzyme: 3-hydroxyacyl-CoA dehydrogenase, encoded by FOX2 (YKR009C); evidence: experimental, PMID 1551874, 10497229, 16574148
- (3R)-hydroxy, 4-trans-undecenoyl-CoA + NAD+ => 4-trans-3-oxo-undecenoyl-CoA + NADH + H+ (EC 1.1.1; RXN-14792)
   enzyme: 3-hydroxyacyl-CoA dehydrogenase, encoded by FOX2 (YKR009C); evidence: experimental, PMID 1551874, 10497229, 16574148
- (3R)-hydroxy, 6-trans-tridecenoyl-CoA + NAD+ => 6-trans-3-oxo-tridecenoyl-CoA + NADH + H+ (EC 1.1.1; RXN-14787)
   enzyme: 3-hydroxyacyl-CoA dehydrogenase, encoded by FOX2 (YKR009C); evidence: experimental, PMID 1551874, 10497229, 16574148
- (3R)-hydroxy, 6-cis-tridecenoyl-CoA + NAD+ => 6-cis, 3-oxo-tridecenoyl-CoA + NADH + H+ (EC 1.1.1; RXN-14773)
   enzyme: 3-hydroxyacyl-CoA dehydrogenase, encoded by FOX2 (YKR009C); evidence: experimental, PMID 1551874, 10497229, 16574148
